MNXR164333: reaction in the MetaNetX namespace

Reaction: a [DhbF non-ribosomal peptide synthase] + glycyl-5'-AMP = O-(S-glycylpantetheine-4'-phosphoryl)-L-serine residue + H(+) + AMP
Mass and charge balanced.
Compounds:
- a [DhbF non-ribosomal peptide synthase] (MNXM1089728; metacycM:DhbF), C14H25N3O8PS*2, charge -1, SMILES [*]N[C@@H](COP(=O)([O-])OCC(C)(C)[C@@H](O)C(=O)NCCC(=O)NCCS)C([*])=O
- glycyl-5'-AMP (MNXM18249; chebi:42626), C12H17N6O8P, charge 0, SMILES NC1=NC=NC2=C1N=CN2[C@@H]1O[C@H](COP(=O)([O-])OC(=O)C[NH3+])[C@@H](O)[C@H]1O
- O-(S-glycylpantetheine-4'-phosphoryl)-L-serine residue (MNXM147978; chebi:144951), C16H29N4O9PS*2, charge 0, SMILES [*]N[C@@H](COP(=O)([O-])OCC(C)(C)[C@@H](O)C(=O)NCCC(=O)NCCSC(=O)C[NH3+])C([*])=O
- H(+) (MNXM1; mnx:PROTON), H, charge 1, SMILES [H+]
- AMP (MNXM728294; chebi:456215), C10H12N5O7P, charge -2, SMILES NC1=NC=NC2=C1N=CN2[C@@H]1O[C@H](COP(=O)([O-])[O-])[C@@H](O)[C@H]1O

The same reaction in each source database:
- MetaCyc RXN-19458: (glycyl)adenylate + a [DhbF non-ribosomal peptide synthase] => a glycyl-[DhbF non-ribosomal peptide synthase] + AMP
